OptFlux repository model iCyp752: lactose degradation II
Organism: an organism that the file does not name
1 reaction and 1 gene.
The model file names no subsystems; reactions are grouped by the subsystem or pathway that their identifiers have in BiGG, VMH, KEGG or MetaCyc, so a group may be only a fragment of its pathway.

1. 3-Ketolactose galactohydrolase, EC 3.2.1.23
   H2O + 3-Ketolactose → beta-D-Glucose + 3-Keto-beta-D-galactose  (cytosol)
   Genes: PCC8801_2391